Towards precision oncology in advanced prostate cancer
Towards precision oncology in advanced prostate cancer. Sheng-Yu Ku, et al. Nat Rev Urol. ;16(11):645-654. PMC6858516, F6

Lineage plasticity has been increasingly observed in patients with metastatic castration-resistant prostate cancer (mCRPC) treated with androgen receptor pathway inhibitors (ARPIs) to drive prostate cancer from an adenocarcinoma histology towards a neuroendocrine prostate cancer (NEPC) phenotype. This change is associated with loss of androgen receptor (AR) expression, combined loss of RB1 and TP53, and distinct epigenetic changes. In preclinical studies, inhibition of the epigenetic regulator EZH2 has a potential role in reversing the phenotype back towards an AR+ adenocarcinoma to regain responses to enzalutamide (ENZ). adeno, adenocarcinoma; EZH2i, EZH2 inhibition; tNEPC, treatment-related NEPC.

Text mining of the figure suggests these Homo sapiens genes: RB1, AURKA, EZH2, SOX2, AR
